A compound

## Properties
* Formula: C22H32O8
* Exact mass: 424.2097
* Mol weight: 424.48

## Classification
* Lipids > PR  Prenol lipids > PR01 Isoprenoids > PR0102 C10 isoprenoids (monoterpenes) > PR010207 Iridoid, 10-alkyliridoid and secoiridoid monoterpenoids
* Phytochemical compounds > Terpenoids > Monoterpenoids (C10) > Iridoids

Name of this compound: Didrovaltratum
KEGG compound C09776
Also called: Didrovaltrate

## Cross-references
* CAS: 18296-45-2
* PubChem: 11964
* LIPIDMAPS: LMPR0102070008
* KNApSAcK: C00003078
* NIKKAJI: J55.702A
